Organism: Schizosaccharomyces pombe
Source: Gene Ontology annotations (PomBase)

Targets (2):
- gpa2 (SPAC23H3.13c), heterotrimeric G protein alpha-2 subunit Gpa2: target of protein serine/threonine kinase activity, mutant phenotype, during or as part of negative regulation of adenylate cyclase-activating glucose-activated G protein-coupled receptor signaling pathway, PMID 24297439
- puf3 (SPAC1687.22c), pumilio family RNA-binding protein Puf3: target of protein serine/threonine kinase activity, experiment, during or as part of negative regulation of nuclear-transcribed mRNA poly(A) tail shortening, PMID 41184513

Protein: sck1
Regulator gene: SPAC1B9.02c, serine/threonine protein kinase S6K family Sck1
